Pyruvate carboxylase (UniProt Q861T5, BMDBP00822)

Organism: Bos taurus
Type: enzyme
General function: Involved in ATP binding

Associated metabolites
Biotin